MNXR176348: crocetin glucosyltransferase

Reaction: 4 UDP + bis(beta-D-gentiobiosyl) crocetin + 2 H(+) = 4 UDP-alpha-D-glucose + crocetin
Mass and charge balanced.
Compounds:
- UDP (MNXM1102128; chebi:58223), C9H11N2O12P2, charge -3, SMILES O=C1C=CN([C@@H]2O[C@H](COP(=O)([O-])OP(=O)([O-])[O-])[C@@H](O)[C@H]2O)C(=O)N1
- bis(beta-D-gentiobiosyl) crocetin (MNXM1364604; chebi:79068), C44H64O24, charge 0, SMILES CC(/C=C/C=C(\C)C(=O)O[C@@H]1O[C@H](CO[C@@H]2O[C@H](CO)[C@@H](O)[C@H](O)[C@H]2O)[C@@H](O)[C@H](O)[C@H]1O)=C\C=C\C=C(C)\C=C\C=C(/C)C(=O)O[C@@H]1O[C@H](CO[C@@H]2O[C@H](CO)[C@@H](O)[C@H](O)[C@H]2O)[C@@H](O)[C@H](O)[C@H]1O
- H(+) (MNXM1; mnx:PROTON), H, charge 1, SMILES [H+]
- UDP-alpha-D-glucose (MNXM1364019; chebi:58885), C15H22N2O17P2, charge -2, SMILES O=C1C=CN([C@@H]2O[C@H](COP(=O)([O-])OP(=O)([O-])O[C@H]3O[C@H](CO)[C@@H](O)[C@H](O)[C@H]3O)[C@@H](O)[C@H]2O)C(=O)N1
- crocetin (MNXM3952; chebi:62767), C20H22O4, charge -2, SMILES CC(/C=C/C=C(\C)C(=O)[O-])=C\C=C\C=C(C)\C=C\C=C(/C)C(=O)[O-]
EC numbers: 2.4.1.271 (crocetin glucosyltransferase)

The same reaction in each source database:
- ModelSEED rxn22722 (crocetin glucosyltransferase; RXN-12262.c): 2 H+ + Crocetin + 4 UDP-GLUCOSE = 4 UDP + Crocin
- ModelSEED rxn37151 (crocetin glucosyltransferase; RXN-12262.c.metaexp.CPD-12575): 4 UDP-glucose + 2 H+ + Crocetin = 4 UDP + Crocin
